Biosynthesis of crochelin A in Azotobacter chroococcum NCIMB 8003

Organism: Azotobacter chroococcum NCIMB 8003 (NCBI taxon 1328314)
Biosynthetic class: NRPS, Type I; PKS
Locus: NZ_CP010415.1, positions 4311524-4361698
Annotation: completeness unknown, quality questionable.

Compounds
- crochelin A

Assembly line
Modules named Unk have no recorded position, so they may be out of order or listed twice.
Module Unk01 on Achr_RS19575 (NRPS type1): adenylation selecting serine [Structure-based inference; Mass spectrometry; Sequence-based prediction]
Module Unk02 on Achr_RS19575 (NRPS type1): adenylation selecting serine [Structure-based inference; Mass spectrometry; Sequence-based prediction]
Module Unk03 on Achr_RS19580 (NRPS type1): adenylation selecting aspartic acid [Structure-based inference; Mass spectrometry; Sequence-based prediction]
Module Unk04 on Achr_RS19590 (NRPS type1): adenylation selecting 2,4-diaminobutyric acid [Structure-based inference; Mass spectrometry; Sequence-based prediction]
Module Unk05 on Achr_RS19570 (NRPS type1): adenylation selecting N5-formyl-N5-hydroxyornithine [Structure-based inference; Mass spectrometry; Sequence-based prediction]

Genes, in cluster order
- Achr_RS19525 (WP_039806835.1): ATP-binding cassette domain-containing protein. predicted role: transport
- Achr_RS19530 (WP_082045522.1): PepSY-associated TM helix domain-containing protein
- Achr_RS19535: cyclic peptide export ABC transporter. predicted role: transport
- Achr_RS19540 (WP_227028764.1): penicillin acylase family protein
- Achr_RS19545 (WP_039806842.1): histone deacetylase family protein
- Achr_RS19550 (WP_039806844.1): N(5)-hydroxyornithine transformylase PvdF
- Achr_RS19555 (WP_082045523.1): diaminobutyrate--2-oxoglutarate transaminase. predicted role: biosynthetic, additional; domain order Aminotran_3; EC 2.6.1.76
- Achr_RS19560 (WP_039806846.1): TonB-dependent siderophore receptor. predicted role: transport
- Achr_RS19570 (WP_144411596.1): non-ribosomal peptide synthetase. predicted role: biosynthetic; domain order Condensation_LCL - AMP-binding - PCP - Thioesterase
- Achr_RS19575 (WP_039806850.1): non-ribosomal peptide synthetase. predicted role: biosynthetic; domain order Condensation_LCL - AMP-binding - PCP - Epimerization - TIGR01720 - Condensation_DCL - AMP-binding - PCP
- Achr_RS19580 (WP_039806852.1): non-ribosomal peptide synthetase. predicted role: biosynthetic; domain order Condensation_LCL - AMP-binding - PCP
- Achr_RS19585 (WP_039806854.1): type I polyketide synthase. predicted role: biosynthetic; domain order PKS_KS(Hybrid-KS) - PKS_AT - PKS_DHt - PKS_KR - PCP; EC 6.4.-.-
- Achr_RS19590 (WP_039806856.1): non-ribosomal peptide synthetase. predicted role: biosynthetic; domain order CAL_domain - PCP - Condensation_LCL - AMP-binding - PCP
- Achr_RS19595 (WP_039806858.1): TauD/TfdA family dioxygenase. predicted role: biosynthetic; domain order TauD
- Achr_RS19600 (WP_039806861.1): alpha/beta fold hydrolase. predicted role: biosynthetic, additional; domain order Thioesterase
- Achr_RS19605 (WP_039806863.1): MbtH family NRPS accessory protein. predicted role: biosynthetic, additional
- Achr_RS19610 (WP_082045524.1): DUF4880 domain-containing protein
- Achr_RS19615 (WP_039806867.1): efflux RND transporter periplasmic adaptor subunit. predicted role: transport
- Achr_RS19620 (WP_039806869.1): efflux transporter outer membrane subunit. predicted role: transport
- Achr_RS19625 (WP_275451575.1): RNA polymerase factor sigma-70. predicted role: regulatory; EC 2.7.7.6
- Achr_RS19630 (WP_039806871.1): hypothetical protein
- Achr_RS19635 (WP_039806874.1): lysine N(6)-hydroxylase/L-ornithine N(5)-oxygenase family protein. predicted role: biosynthetic; domains Orn_monoox
- Achr_RS19640 (WP_039806876.1): hypothetical protein
- Achr_RS24430 (WP_082045525.1): condensation domain-containing protein. predicted role: biosynthetic; domain order Epimerization
- Achr_RS19650 (WP_039806878.1): MbtH family protein. predicted role: biosynthetic, additional

References: PMID 29134779